Automatic matches of the figure's words to Homo sapiens gene names (unchecked): AR, GNRHR, PROC

Caption: Mechanism by which ECH enhances the sperm counts. Note: ECH targets and inhibits AR transports from the cytoplasm to the nucleus in the hypothalamus, thereby inhibiting the negative feedback of hormones. Positive feedback is subsequently stimulated resulting in increased secretion of Gnrh and LH. LH then stimulates steroidogenic acute regulatory protein (StAR) in conjunction with CYP11A1 in the inner mitochondria membrane of the testis, tethered to the outer mitochondrial membrane. Cholesterol (CHO) in converted, via side-chain cleavage, into pregnenolone (PREG), the hormonal precursor required for synthesis of hormones in the estradiol biosynthesis pathway, including progesterone, dehydroepiandrosterone (DHEA), androstenedione (ADSD), androstenediol (5-AED) and testosterone. Increased testosterone stimulates AR transfer from the cytoplasm to the nucleus in the testis thereby promoting sperm productions.
Paper: Echinacoside Increases Sperm Quantity in Rats by Targeting the Hypothalamic Androgen Receptor. Zhihui Jiang, et al. Sci Rep. 2018;8:3839. PMC5832853, F8
Pathway figure: Mechanism by which ECH enhances the sperm counts
